Pathway: tetrahydrofolate interconversion
Organism: Alcanivorax borkumensis (strain ATCC 700651 / DSM 11573 / NCIMB 13689 / SK2)

Class: One-carbon metabolism

Member: Bifunctional protein FolD, gene folD (ABO_1208), UniProt Q0VQ92, EC 1.5.1.5, 3.5.4.9
  (6R)-5,10-methylene-5,6,7,8-tetrahydrofolate + NADP(+) = (6R)-5,10-methenyltetrahydrofolate + NADPH [RHEA:22812]
  (6R)-5,10-methenyltetrahydrofolate + H2O = (6R)-10-formyltetrahydrofolate + H(+) [RHEA:23700]
  Evidence for the pathway: by sequence model
Member: Serine hydroxymethyltransferase, gene glyA (ABO_2176), UniProt Q0VMH4, EC 2.1.2.1
  (6R)-5,10-methylene-5,6,7,8-tetrahydrofolate + glycine + H2O = (6S)-5,6,7,8-tetrahydrofolate + L-serine [RHEA:15481]
  Cofactors: pyridoxal 5'-phosphate
  Location: Cytoplasm
  Function: Catalyzes the reversible interconversion of serine and glycine with tetrahydrofolate (THF) serving as the one-carbon carrier. This reaction serves as the major source of one-carbon groups required for the biosynthesis of purines, thymidylate, methionine, and other important biomolecules. Also exhibits THF-independent aldolase activity toward beta-hydroxyamino acids, producing glycine and aldehydes, via a retro-aldol mechanism.
  Evidence for the pathway: by sequence model
